MNXR161307: Phospholipid: diacylglycerol acyltransferase (16:1(9Z)/20:5(5Z,8Z,11Z,14Z,17Z)/16:1(9Z))

Reaction: 1,2-Diacyl-sn-glycerol(16:1(9Z)/20:5(5Z,8Z,11Z,14Z,17Z)) (MNXM1091529) + Phosphatidylethanolamine(14:0/16:1(9Z)) (MNXM1093836) = Triacylglycerol (16:1(9Z)/20:5(5Z,8Z,11Z,14Z,17Z)/16:1(9Z)) (MNXM1094203) + 1-tetradecanoyl-sn-glycero-3-phosphoethanolamine (MNXM1369092)
Not balanced or not checked.

The same reaction in each source database:
- BiGG PLDAGAT_HDE_EPA_HDE_PE_9_c (Phospholipid: diacylglycerol acyltransferase (16:1(9Z)/20:5(5Z,8Z,11Z,14Z,17Z)/16:1(9Z))): 1-Acyl-sn-glycero-3-phosphoethanolamine (n-C14:0) + Triacylglycerol (16:1(9Z)/20:5(5Z,8Z,11Z,14Z,17Z)/16:1(9Z)) = 1,2-Diacyl-sn-glycerol(16:1(9Z)/20:5(5Z,8Z,11Z,14Z,17Z)) + Phosphatidylethanolamine(14:0/16:1(9Z))
